Compound: Acyl-[acyl-carrier protein]
KEGG compound C00173

Properties:
* Formula: C3H4OSR2

Reactions:
* Acyl-[acyl-carrier protein] + NAD+ <=> trans-2,3-Dehydroacyl-[acyl-carrier protein] + NADH + H+ (R01403, EC 1.3.1.9)
* Acyl-[acyl-carrier protein] + NADP+ <=> trans-2,3-Dehydroacyl-[acyl-carrier protein] + NADPH + H+ (R01404, EC 1.3.1.10, 1.3.1.104)
* Acyl-[acyl-carrier protein] + Malonyl-[acyl-carrier protein] <=> 3-Oxoacyl-[acyl-carrier protein] + CO2 + Acyl-carrier protein (R02768, EC 2.3.1.179, 2.3.1.41)
* Acyl-[acyl-carrier protein] + 2-Acyl-3-O-(beta-D-galactosyl)-sn-glycerol <=> Acyl-carrier protein + 1,2-Diacyl-3-beta-D-galactosyl-sn-glycerol (R04473, EC 2.3.1.141)
* Acyl-[acyl-carrier protein] + 2-Acyl-sn-glycero-3-phosphoethanolamine <=> Acyl-carrier protein + Phosphatidylethanolamine (R04864, EC 2.3.1.40)
* ATP + Acid + Acyl-carrier protein <=> AMP + Diphosphate + Acyl-[acyl-carrier protein] (R07325, EC 6.2.1.-)
* Acyl-[acyl-carrier protein] + S-Adenosyl-L-methionine <=> Acyl-carrier protein + 5'-Methylthioadenosine + N-Acyl-L-homoserine lactone (R08940, EC 2.3.1.184)
* Acyl-[acyl-carrier protein] + sn-Glycerol 3-phosphate <=> 1-Acyl-sn-glycerol 3-phosphate + Acyl-carrier protein (R09380, EC 2.3.1.15)
* Acyl-[acyl-carrier protein] + 1-Acyl-sn-glycerol 3-phosphate <=> Acyl-carrier protein + Phosphatidate (R09381, EC 2.3.1.51)
* Lyso-ornithine lipid + Acyl-[acyl-carrier protein] <=> Ornithine lipid + Acyl-carrier protein (R12086, EC 2.3.1.270)
* Acyl-[acyl-carrier protein] + Orthophosphate <=> Acyl phosphate + Acyl-carrier protein (R12240, EC 2.3.1.274)

Pathways:
* Fatty acid biosynthesis (map00061)
* Glycerolipid metabolism (map00561)
* Metabolic pathways (map01100)

Comment:
* Generic compound in reaction hierarchy
* S-R= acyl-carrier protein

Cross-references:
* PubChem: 3473
